A KEGG ortholog group

Pathways:
* Fanconi anemia pathway (map03460)

Functional classification:
* KEGG Orthology (KO) > Brite Hierarchies > Protein families: genetic information processing > DNA repair and recombination proteins
* DNA repair and recombination proteins > Eukaryotic type > DSBR (double strand breaks repair) > HR (homologous recombination) > Other HR factors

The ortholog described above: crossover junction endonuclease EME2
KEGG ortholog K10883
Symbol: EME2

Genes in model organisms:
* Homo sapiens (human): EME2
* Mus musculus (house mouse): Eme2
* Rattus norvegicus (rat): Eme2

References:
* Ciccia A et al. Identification of FAAP24, a Fanconi anemia core complex protein that interacts with FANCM. Mol Cell 25:331-43 (2007) PMID:17289582
* Pepe A and West SC. Substrate specificity of the MUS81-EME2 structure selective endonuclease. Nucleic Acids Res 42:3833-45 (2014) PMID:24371268
